Pathway figure: The CWI signaling pathway
Paper: Regulation of Cell Wall Biogenesis in Saccharomyces cerevisiae: The Cell Wall Integrity Signaling Pathway. David E. Levin. Genetics. 2011 Dec;189(4):1145-1175. PMC3241422, F2
Text mining of the figure suggests these Homo sapiens genes: PHGDH, MFSD2A, PSAT1, KPNA1, KPNA3

Caption: The CWI signaling pathway. Signals are initiated at the plasma membrane (PM) through the cell-surface sensors Wsc1, -2, -3, Mid2, and Mtl1. The extracellular domains of these proteins are highly O-mannosylated. Together with PIP2, which recruits the Rom1/2 GEFs to the plasma membrane, the sensors stimulate nucleotide exchange on Rho1. Relative input of each sensor is indicated by the width of the arrows. Additional regulatory inputs from the Tus1 GEF and the Pkh1/2 protein kinases are indicated. The various effectors of Rho1 include the β-1,3-glucan synthase (GS), β-1,6-glucan synthase activity (not shown), formins (Bni1), Sec3, and the Pkc1-activated MAPK cascade. Mlp1 is a pseudokinase paralog of Mpk1 that contributes to the transcriptional program through a noncatalytic mechanism. Two transcription factors, Rlm1 and SBF (Swi4/Swi6), are activated by the pathway. Skn7 (dashed line) may also contribute to the CWI transcriptional program. (Inset) Thin-section electron micrograph of a Pkc1-depleted cell that has undergone cell lysis at its bud tip. Conditions were as described in .
